Organism: Homo sapiens
Category: Metabolite Pathway / Drug Action

Compounds and other labels in the diagram:
Cefazolin

Pathway: Cefazolin Drug Metabolism Action Pathway (SMP0143707, PW145375)